Organism: Dictyoglomus thermophilum (strain ATCC 35947 / DSM 3960 / H-6-12)

Member: Pyridoxal 5'-phosphate synthase subunit PdxS, gene pdxS (DICTH_1374), UniProt B5YF85, EC 4.3.3.6
  aldehydo-D-ribose 5-phosphate + D-glyceraldehyde 3-phosphate + L-glutamine = pyridoxal 5'-phosphate + L-glutamate + phosphate + 3 H2O + H(+) [RHEA:31507]
  Function: Catalyzes the formation of pyridoxal 5'-phosphate from ribose 5-phosphate (RBP), glyceraldehyde 3-phosphate (G3P) and ammonia. The ammonia is provided by the PdxT subunit. Can also use ribulose 5-phosphate and dihydroxyacetone phosphate as substrates, resulting from enzyme-catalyzed isomerization of RBP and G3P, respectively.
  Evidence for the pathway: by sequence model
Member: Pyridoxal 5'-phosphate synthase subunit PdxT, gene pdxT (DICTH_1373), UniProt B5YF84, EC 4.3.3.6, 3.5.1.2
  aldehydo-D-ribose 5-phosphate + D-glyceraldehyde 3-phosphate + L-glutamine = pyridoxal 5'-phosphate + L-glutamate + phosphate + 3 H2O + H(+) [RHEA:31507]
  L-glutamine + H2O = L-glutamate + NH4(+) [RHEA:15889]
  Evidence for the pathway: by sequence model

Pathway: pyridoxal 5'-phosphate biosynthesis (cofactor biosynthesis) in Dictyoglomus thermophilum (strain ATCC 35947 / DSM 3960 / H-6-12).
